Target: YIPF4
Organism: Homo sapiens
Identifier: Q9BSR8
Protein name: Protein YIPF4

Regulation collected from pathway and interaction resources:
1. FOXP3 (Forkhead box protein P3) regulates transcription of YIPF4 [HTRIdb; PMID 20554955]
2. Binding partners, no direction known: FATE1 [HuRI, IntAct; PMID 25416956, 32296183]; SLC7A1 [HuRI, IntAct; PMID 32296183]; YIPF3 [BioGRID, HPRD, HuRI, IntAct, SPIKE; PMID 21757827, 16189514, 25416956, 32296183, 17145710]

Intercellular roles and location: intracellular, transmembrane